MNXR196530: RXN-2003.c

Reaction: (S)-3-hydroxy-3-phenylpropanoyl-CoA + 3 H(+) + NADP(+) = benzoylacetyl-CoA + NADPH
Mass and charge balanced.
Compounds:
- (S)-3-hydroxy-3-phenylpropanoyl-CoA (MNXM1363452; metacycM:CPD-513), C30H40N7O18P3S, charge -4, SMILES CC(C)(COP(=O)([O-])OP(=O)([O-])OC[C@H]1O[C@@H](N2C=NC3=C2N=CN=C3N)[C@H](O)[C@@H]1OP(=O)([O-])[O-])[C@@H](O)C(=O)NCCC(=O)NCCSC(=O)C[C@H](O)C1=CC=CC=C1
- H(+) (MNXM1; mnx:PROTON), H, charge 1, SMILES [H+]
- NADP(+) (MNXM5; chebi:58349), C21H25N7O17P3, charge -3, SMILES NC(=O)C1=CC=C[N+]([C@@H]2O[C@H](COP(=O)([O-])OP(=O)([O-])OC[C@H]3O[C@@H](N4C=NC5=C4N=CN=C5N)[C@H](OP(=O)([O-])[O-])[C@@H]3O)[C@@H](O)[C@H]2O)=C1
- benzoylacetyl-CoA (MNXM735308; chebi:27388), C30H42N7O18P3S, charge 0, SMILES CC(C)(COP(=O)(O)OP(=O)(O)OC[C@H]1O[C@@H](N2C=NC3=C2N=CN=C3N)[C@H](O)[C@@H]1OP(=O)(O)O)[C@@H](O)C(=O)NCCC(=O)NCCSC(=O)CC(=O)C1=CC=CC=C1
- NADPH (MNXM738702; chebi:57783), C21H26N7O17P3, charge -4, SMILES NC(=O)C1=CN([C@@H]2O[C@H](COP(=O)([O-])OP(=O)([O-])OC[C@H]3O[C@@H](N4C=NC5=C4N=CN=C5N)[C@H](OP(=O)([O-])[O-])[C@@H]3O)[C@@H](O)[C@H]2O)C=CC1

The same reaction in each source database:
- ModelSEED rxn23758 (RXN-2003.c): NADP + Hydroxycinnamoyl-CoA = NADPH + H+ + Benzoyl acetyl-CoA
- ModelSEED rxn33045 (RXN-2003; rxn1098_x): NADP + Hydroxycinnamoyl-CoA = NADPH + H+ + Benzoyl acetyl-CoA
- ModelSEED rxn33046 (RXN-2003; rxn1098_r): NADP + Hydroxycinnamoyl-CoA = NADPH + H+ + Benzoyl acetyl-CoA
